MIBiG BGC0001640: kocurin

Organism: Kocuria rosea (NCBI taxon 1275)
Biosynthetic class: ribosomal, RiPP
Locus: MF620092.1
Annotation: completeness unknown, quality questionable.

Compounds
- kocurin: C69H66N18O13S5, 1514.3660 Da; SMILES C[C@H](NC(=O)C(=C)NC(=O)C1=CSC(=N1)C1=NC2=C(C=C1)C1=NC(=C(C)O1)C(=O)N[C@@H](CC(N)=O)C1=NC(=CS1)C(=O)N[C@@H](CC1=CC=CC=C1)C1=N[C@@H](CS1)C(=O)N[C@@H](CC1=CC=C(O)C=C1)C(=O)N1CCC[C@H]1C1=NC(=CS1)C1=NC2=CS1)C(=O)N1CCC[C@H]1C(=O)NC(=C)C(=O)NC(=C)C(N)=O; database ids npatlas:NPA012970

Genes, in cluster order
- ATG31918.1: KocA
- ATG31919.1: KocB. predicted role: biosynthetic; domains Lant_dehydr_N
- ATG31921.1: KocC. predicted role: biosynthetic; domains Lant_dehydr_C
- ATG31922.1: KocD. predicted role: biosynthetic; domains Lant_dehydr_C
- ATG31920.1: KocE. predicted role: biosynthetic; domains PF00881
- ATG31923.1: KocF. predicted role: biosynthetic, additional; domains Thiopeptide_F_RRE
- ATG31924.1: KocG. predicted role: biosynthetic; domains YcaO, TIGR03604
- ATG31925.1: KocH. predicted role: biosynthetic; domains thio_amide
- ATG31926.1: KocI. predicted role: transport

References: PMID 28942758